# Napsagatran (USAN)
KEGG drug D03728

Properties
- Formula: C26H34N6O6S. H2O
- Exact mass: 576.2366
- Mol weight: 576.67

Efficacy
- Anticoagulant, Thrombin inhibitor

Targets
- F2a

Pathways of the targets
- Complement and coagulation cascades (hsa04610)
- Platelet activation (hsa04611)

Class
- Blood modifier agent
- DG01950  Antithrombotic agent
- DG01511  Thrombin inhibitor

Classification
- Drug groups > Blood modifier agent > DG01950  Antithrombotic agent > DG01511  Thrombin inhibitor
- Target-based classification of drugs > Peptidases and inhibitors > Serine peptidases > Chymotrypsin family > F2a

Cross-references
- CAS: 159668-20-9
- PubChem: 17397817
- LigandBox: D03728
